Nfix: innate immunity interactions
Curated in InnateDB. Organism: Mus musculus.

Nfix interacts with Tal1 (physical association; Nfix dna). chromatin immunoprecipitation assay, hematopoietic progenitor cell, hematopoietic cell line, PMID 19346495